Ipo9 (MGI:MGI:1918944)
GO-CAM causal activity model. Organism: Mus musculus.

Annotated activities:
- Ipo9 has histone binding [direct assay: PMID 11493596]
- Ipo9 acts causally upstream of or within protein stabilization [sequence alignment: PMID 11493596]
- Ipo9 acts causally upstream of or within ribosome biogenesis [sequence alignment: PMID 11823430]
- Ipo9 acts causally upstream of or within protein import into nucleus [sequence alignment: PMID 11823430]
- Ipo9 has small GTPase binding [author statement supported by traceable reference: PMID 11493596]